The Ryanodine-Inositol 1,4,5-triphosphate Receptor Ca2+ Channel (RIR-CaC) Family (TC 1.A.3)

Transporter Classification Database family. Class 1: Channels/Pores; subclass 1.A: α-Type Channels. Superfamily: VIC Superfamily. 27 transport systems.

1.A.3.1.1  Ryanodine receptor Ca2+ release channel, RyR2. Causes Ca2+ release from the E.R. and consequent cardiac arrhythmia (Chelu and Wehrens, 2007). It associates with FKBP12.6, but phosphorylation by protein kinase A on serine-2030 causes dissociation (Jones et al., 2008). An interaction site for FKBP12.6 may be present at the RyR2 C terminus, proximal to the channel pore, a sterically appropriate location that would enable this protein to play a role in the modulation of this channel (Zissimopoulos and Lai 2005). Enhanced binding of calmodulin corrects arrhythmogenic channel disorder in myocytes (Fukuda et al. 2014). RyR2s can open spontaneously, giving rise to spatially-confined Ca2+ release events known as "sparks." They are organized in a lattice to form clusters in the junctional sarcoplasmic reticulum membrane. The spatial arrangement of RyR2s within clusters strongly influences the frequency of Ca2+ sparks (Walker et al. 2015). Structures of RyR2 from porcine heart in both the open and closed states at near atomic resolutions have been determined using single-particle electron cryomicroscopy (Peng et al. 2016). Structural comparisons revealed breathing motions of the overall cytoplasmic region resulting from the interdomain movements of amino-terminal domains (NTDs), Helical domains, and Handle domains, whereas little intradomain shifts are observed in these armadillo repeat-containing domains. Outward rotations of the central domains, which integrate the conformational changes of the cytoplasmic region, lead to the dilation of the cytoplasmic gate through coupled motions. These observations provide insight into the gating mechanism of RyRs (Peng et al. 2016). RyR2 is subject ot regulation by cytoplasmic Zn2+ (>1nM), and this regulation plays a key role in diastolic SR Ca2+ leakage in cardiac muscle (Reilly-O'Donnell et al. 2017). Ryanodine receptor-mediated SR Ca2+ efflux is apparently balanced by concomitant counterion currents across the SR membrane (Sanchez et al. 2018). Electrical polarity-dependent gating and a unique subconductance of RyR2 is induced by S-adenosyl methionine via the ATP binding site. Thus, SAM may alter the conformation of the RyR2 ion conduction pathway (Kampfer and Balog 2021). Flecainide impacts both Nav1.5 and RyR2 channel functions (Salvage et al. 2022). The brief opening mode of the mitochondrial permeability transition pore (mPTP) serves as a calcium (Ca2+) release valve to prevent mitochondrial Ca2+ (mCa2+) overload. Catecholaminergic polymorphic ventricular tachycardia (CPVT) is a stress-induced arrhythmic syndrome due to mutations in the Ca2+ release channel complex of ryanodine receptor 2 (RyR2). Genetic inhibition of mPTP exacerbates RyR2 dysfunction in CPVT by increasing activation of the CaMKII pathway and subsequent hyperphosphorylation of RyR2 (Deb et al. 2023). Protamine reversibly modulates the calcium release channel/ryanodine receptor 2 (RyR2) and voltage-dependent cardiac RyR2 (Yamada et al. 2023). Calcium release deficiency syndrome (CRDS) is a form of inherited arrhythmia caused by damaging loss-of-function variants in the cardiac ryanodine receptor (RyR2) (Kallas et al. 2023). Cardiomyocyte ryanodine receptor 2 clusters expand and coalesce after application of isoproterenol. Thus, isoproterenol induces rapid, significant, changes in the molecular architecture of excitation-contraction coupling (Scriven et al. 2023). Distinct patterns and length scales of RyR and IP3R1 co-clustering at contact sites between the ER and the surface plasmalemma that encode the positions and the quantity of Ca2+ released at each Ca2+ spark (Hurley et al. 2023). The type 2 ryanodine receptor (RyR2) is a Ca2+ release channel on the endoplasmic (ER)/sarcoplasmic reticulum (SR) that plays a central role in the excitation-contraction coupling in the heart. Hyperactivity of RyR2 has been linked to ventricular arrhythmias in patients with catecholaminergic polymorphic ventricular tachycardia and heart failure, where spontaneous Ca2+ release via hyperactivated RyR2 depolarizes diastolic membrane potential to induce triggered activity. In such cases, drugs that suppress RyR2 activity are expected to prevent the arrhythmias. Such inhibitors have been identified (Takenaka et al. 2023). VPS13A disease is associated with histopathological findings implicating abnormal lipid accumulation (Ditzel et al. 2023). Alarin (Claritin; Loratadine) regulates RyR2 and SERCA2 to improve cardiac function in heart failure with preserved ejection fraction (Li et al. 2024). Point mutations in RyR2 Ca2+-binding residues of human cardiomyocytes cause cellular remodelling of cardiac excitation contraction-coupling (Xia et al. 2024).
  Example: Cardiac muscle RyR-CaC of Homo sapiens [Animals]
  Substrates: calcium(2+)
  Protein: RYR2 (Q92736) - Ryanodine receptor 2 - Homo sapiens (Human) - 10 TMS - Membrane / Multi-pass membrane protein
  Structures: 4JKQ, 6Y4O, 6Y4P
  OMIM: 180902, 600996, 604772
  PMIDs: 8809036, 11159936, 16710414, 9148749, 9607712, 11208676, 11157710, 12093772, 12106942, 14571276, 15466642, 15046072, 15046073, 15544015, 17984046
  Pfam: PF08709, PF00520, PF02815, PF08454, PF06459, PF01365, PF02026, PF00622

1.A.3.1.2  The Ryanodine receptor Ca2+/K+ release tetrameric channel, RyR1, present in skeletal muscle, is 5038 aas long. Mutants are linked to core myopathies such as Central Core Disease, Malignant Hyperthermia and Multiple Minicore Disease) (Xu et al., 2008). RyR1 interacts with CLIC2 to modulate its channel activity (Meng et al., 2009). A model pf RyR1 has been constructed encompassing the six transmembrane helices to calculate the RyR1 pore region conductance, to analyze its structural stability, and to hypothesize the mechanism of the Ile4897 CCD-associated mutation. The calculated conductance of the wild-type RyR1 suggests that the pore structure can sustain ion currents measured in single-channel experiments. Shirvanyants et al. 2014 observed a stable pore structure with multiple cations occupying the selectivity filter and cytosolic vestibule, but not the inner chamber. Stability of the selectivity filter depends on interactions between the I4897 residue and several hydrophobic residues of the neighboring subunit. Loss of these interactions in the case of the polar substitution, I4897T, results in destabilization of the selectivity filter, a possible cause of the CCD-specific reduced Ca2+ conductance. A 4.8 Å structure of the rabbit orthologue in the closed state of this 2.3 MDa tetramer (3757 aas/protomer) reveals the pore, the VIC superfamily fold and a potential mechanism of Ca2+ gating (Zalk et al. 2015). A cryo-electron microscopy analysis revealed the structure at 6.1 Å resolution (Efremov et al. 2015). The transmembrane domain represents a chimaera of voltage-gated sodium and pH-activated ion channels. They identified the calcium-binding EF-hand domain and showed that it functions as a conformational switch, allosterically gating the channel. Malignant hyperthermia-associated RyR1 mutations in the S2-S3 loop confer RyR2-type Ca2+- and Mg2+-dependent channel regulation (Gomez et al. 2016). Structural analyses have elucidated a novel channel-gating mechanism and a novel ion selectivity mechanism for RyR1 (Wei et al. 2016). Samsó 2016 reviewed structural determinations of RyR by cryoEM and analyzed the first near-atomic structures, revealing a complex orchestration of domains controlling channel function. The structural basis for gating and activation have been determined (des Georges et al. 2016). Junctin and triadin bind to different sites on RyR1; triadin plays an important role in ensuring rapid Ca2+ release during excitation-contraction coupling in skeletal muscle. RyR1 structure/functioin has been reviewed (Zalk and Marks 2017). Possibly, luminal Ca2+ activates RyR1 by accessing a cytosolic Ca2+ binding site in the open channel as the Ca2+ ions pass through the pore (Xu et al. 2017). The 3-d structures of the native protein in membranes has been determined (Chen and Kudryashev 2020) (see family description). The most common cause of nondystrophic congenital myopathies is mutations in RYR1 (Sorrentino 2022). Targeting ryanodine receptor type 2 can mitigate chemotherapy-induced neurocognitive impairments in mice (Liu et al. 2023). TMS5 plays a dual role in channel gating: the cytoplasmic side interacts with TMS6 to reduce channel activity, whereas the luminal side forms a rigid structural base necessary for S6 displacement in channel opening (Murayama et al. 2024). A universal prime editing therapeutic strategy has been developed for RyR1-related myopathies: A protective mutation rescues leaky RyR1 channels (Godbout et al. 2025). Isoflurane activates the type 1 ryanodine receptor to induce anesthesia in mice (Kanaya et al. 2025).
  Example: RyR1 of Homo sapiens (P21817) [Animals]
  Protein: RYR1 (P21817) - Ryanodine receptor 1 - Homo sapiens (Human) - 6 TMS - Membrane / Multi-pass membrane protein
  Structures: 4uwa, 6UHI, 6UHS
  OMIM: 117000, 145600, 180901, 255320
  PMIDs: 2298749, 1354642, 8220422, 8661021, 15057824, 1639409, 1774074, 7751854, 7556644, 9607712, 11562475, 18318008, 8220423, 7829078, 8012359, 7849712, 7881417, 9066328, 9389851, 9138151, 9497245, 9450902, 10484775, 10051009, 10097181, 10823104, 10888602, 10612851, 11113224, 11389482, 11575529, 11709545, 11741831, 11241852, 11525881, 12059893, 12411788, 12112081, 12066726, 12208234, 12123492, 11928716, 12136074, 12883402, 14670767, 12937085, 12709367, 12566385, 12719381, 12565913, 15448513, 14732627, 14985404, 15221887, 16163667, 16380615, 17226826, 18253926, 19191329
  Pfam: PF08709, PF00520, PF02815, PF08454, PF06459, PF01365, PF02026, PF00622

1.A.3.1.3  The Ryanodine Receptor homologue, RyRi (5,101 aas; 77% identical to the A gambiae RyR) of the aphid, Myzus persicae, is the tartet of diamide insecticides and is made without alternative splicing (Troczka et al. 2015). The almost identical well characterized orthologue from the oriential fruit fly, Bactrocera dorsalis also has its 6 TMSs C-terminal (Yuan et al. 2014).
  Example: RyRi of Anopheles gambiae (Q7PMK5) [Animals (Insects)]
  Substrates: calcium(2+)
  Protein: Q7PMK5 - AGAP010750-PA - Anopheles gambiae (African malaria mosquito) - 4 TMS - Plastid / Multi-pass membrane protein
  PMIDs: 12364791
  Pfam: PF08709, PF00520, PF02815, PF08454, PF06459, PF01365, PF02026, PF00622

1.A.3.1.4  Ryanodine receptor (RyR) of 5107 aas. Flubendiamine, a RyR-activating insecticide, induced Ca2+ release in hemocytes (Kato et al. 2009; Wu et al. 2013).
  Example: RyR of Pieris rapae (white cabbage butterfly) [Animals (Insects)]
  Substrates: calcium(2+)
  Protein: R9R5D5 - Ryanodine receptor - Pieris rapae (Small white butterfly) - 4 TMS

1.A.3.1.5  Ryanodine receptor (RyR) of 5127 aas and 6 TMSs. Intracellular calcium channel that is required for proper muscle function during embryonic development and may be essential for excitation-contraction coupling in larval body wall muscles. Mediates general anaesthesia by halothane (Gao et al. 2013) and confers sensitivity to diamide insecticides (Tao et al. 2013).
  Example: RyR of Drosophila melanogaster (Fruit fly)
  Substrates: calcium(2+)
  Protein: RyR (Q24498) - Ryanodine receptor - Drosophila melanogaster (Fruit fly) - 4 TMS - Sarcoplasmic reticulum membrane / Multi-pass membrane protein

1.A.3.1.6  Ryanodine-sensitive calcium release channel receptor, RyR of 5071 aas and 6 putative TMSs. The tissue lecalization has been described (Hamada et al. 2002). Required for neuronal regeneration (Sun et al. 2014).
  Example: RyR of Caenorhabditis elegans
  Substrates: calcium(2+)
  Protein: P91905 - Ryanodine receptor - Caenorhabditis elegans - 6 TMS

1.A.3.1.7  Aphid ryanodine receptor RyR) of 5105 aas and 6 TMSs, a target of insecticides. The sequence of the Acyrthosiphon pisum (Pea aphid) is provided below, but the Toxoptera citricida (98% identiy; Brown citrus aphid; Aphis citricidus) RyR was studied (Wang et al. 2015).
  Example: Aphid RyR of Acyrthosiphon pisum (Pea aphid)
  Substrates: calcium(2+)
  Protein: X1WXB1 - Uncharacterized protein - Acyrthosiphon pisum (Pea aphid) - 6 TMS

1.A.3.1.8  Ryanodine receptor, DcRyR shows high sequence identity to RyRs from other insects (76%-95%) and shares many features of insect and vertebrate RyRs, including a MIR domain, two RIH domains, three SPRY domains, four copies of RyR repeat domain, an RIH-associated domain at the N-terminus, two consensus calcium-binding EF-hands and six TMSs at the C-terminus (Yuan et al. 2017). The expression of DcRyR mRNA was the highest in the nymphs and lowest in eggs; it has three alternative splice sites, and the splice variants showed body part-specific expression, being under developmentally regulation (Yuan et al. 2017).
  Example: RyR of Dialeurodes citri (Citrus whitefly) (Aleurodes citri)
  Substrates: calcium ion, inorganic cation
  Protein: AKM95170 - AKM95170.1 ryanodine receptor - Dialeurodes citri - 6 TMS

1.A.3.1.9  Ryanodine-sensitive Ca2+ release channel RyR1 of 5117 aas and 6 TMSs. Diamide insecticides, such as flubendiamide and chlorantraniliprole, selectively activate insect ryanodine receptors of Lepidoptera and Coleoptera pests (Samurkas et al. 2020). They are particularly active against lepidopteran pests of cruciferous vegetable crops, including the diamondback moth, Plutella xylostella. Resistance results from mutation(s) in the ryanodine receptors' transmembrane domain at the C-termini of these proteins (Troczka et al. 2017). Other diamide insecticides, including phthalic and anthranilic diamides, target insect ryanodine receptors (RyRs) and cause misregulation of calcium signaling in insect muscles and neurons. Homology modeling and docking studies with the diamondback moth ryanodine receptor revealed the mechanisms for channel activation, insecticide binding, and resistance (Lin et al. 2019).
  Example: RyR1 of Plutella xylostella (Diamondback moth) (Plutella maculipennis)
  Substrates: calcium ion, cation
  Protein: G8EME3 - Ryanodine receptor 1 - Plutella xylostella (Diamondback moth) - 6 TMS
  Structures: 5Y9V

1.A.3.1.10  Ryanodine receptor, RyR, of 5139 aas and 6 TMSs. Sensitive to the diamide insecticides, chlorantraniliprole and flubendiamide. It has the conserved C-terminal domain with the consensus calcium-biding EF-hands (calcium-binding motif), the six transmembrane domains, as well as mannosyltransferase, IP3R and RyR (pfam02815) (MIR) domains (Wu et al. 2018). Probably transports monovalent cations and Ca2+.
  Example: RyR of Sesamia inferens (pink stem borer)
  Substrates: calcium ion, monoatomic monocation
  Protein: AXA98483.1 - Ryanodine receptor - Sesamia inferens - 4 TMS

1.A.3.1.11  The ryanodine receptor of 5140 aas and 6 C-terminal TMSs. It is the targets of diamide insecticides. The mutation I4743M contributes to diamide insecticide resistance (Zuo et al. 2020). The diamide binding site on the Lepidopteran Ryanodine Receptor has been examined (Richardson et al. 2021). Mutations in the ortholog in Spodoptera litura (the common cutworm) (98% identical to this protein) influences diamide resistance (Mei et al. 2025).
  Example: RyR of Spodoptera exigua (beet armyworm) (Noctua fulgens)
  Protein: AIA23854.1 - ryanodine receptor - Spodoptera exigua - 6 TMS

1.A.3.2.1  Inositol 1,4,5-trisphosphate receptor-2 with 2701 aas and 6 TMSs. Mediates release of intracellular calcium which is regulated by cAMP both dependently and independently of PKA and plays a critical role in cell cycle regulation and cell proliferation. High level expression in humans is an indication of cytogenetically normal acute myeloid leukemia (CN-AML) (Shi et al. 2015).
  Example: Brain IP3-CaC of Rattus norvegicus [., Animals]
  Substrates: calcium(2+)
  Protein: Itpr2 (P29995) - Inositol 1,4,5-trisphosphate-gated calcium channel ITPR2 - Rattus norvegicus (Rat) - 6 TMS - Endoplasmic reticulum membrane / Multi-pass membrane protein
  PMIDs: 1655411, 12032348
  Pfam: PF08709, PF00520, PF02815, PF08454, PF01365

1.A.3.2.2  The Inositol 1,4,5- triphosphate (InsP3)-like receptor (2838aas). Receptor for inositol 1,4,5-trisphosphate, a second messenger that mediates the release of intracellular calcium. May be involved in visual and olfactory transduction as well as myoblast proliferation. Loss in adult neurons results in obesity in adult flies (Subramanian et al. 2013).
  Example: InsP3l receptor Drosophila melanogaster (P29993) [Animals]
  Substrates: calcium(2+)
  Protein: Itpr (P29993) - Inositol 1,4,5-trisphosphate receptor - Drosophila melanogaster (Fruit fly) - 6 TMS - Endoplasmic reticulum membrane / Multi-pass membrane protein
  PMIDs: 1322910, 10375644, 10731132, 12537572, 1338312
  Pfam: PF08709, PF00520, PF02815, PF08454, PF01365

1.A.3.2.3  The cation channel family protein, IsnP3-like protein (2872aas)
  Example: InsP3-like protein of Tetrahymena themophila (Q23K98) [Ciliates]
  Substrates: calcium(2+)
  Protein: TTHERM_00194370 (Q23K98) - Cation channel family protein - Tetrahymena thermophila SB210 - 6 TMS - Plastid / Multi-pass membrane protein
  Pfam: PF08709, PF00520, PF08454, PF01365

1.A.3.2.4  The Inositol 1,4,5- triphosphate (InsP3)-like receptor (3036aas) (Ladenburger et al. 2009; Docampo et al. 2013).
  Example: InsP3l receptor of Paramecium tetraaurelia (A0CX44) [Ciliates]
  Substrates: calcium(2+)
  Protein: GSPATT00001565001 (A0CX44) - Chromosome undetermined scaffold_3, whole genome shotgun sequence - Paramecium tetraurelia - 4 TMS - Endoplasmic reticulum membrane / Multi-pass membrane protein
  PMIDs: 17086204
  Pfam: PF02815, PF08454

1.A.3.2.5  The rat inositol trisphosphate receptor (IP3R; IP(3)R1; ITPR3 (human)) is dispensable for rotavirus-induced Ca2+ signaling and replication but critical for paracrine Ca2+ signals that primes uninfected cells for rapid virus spread (Subedi et al., 2012; Perry et al. 2023). The human orthologue, IP3R3 (97.5% identical to the human ortholog), is regulated at the ER-mitochondrion interface by BCL-XL (TC# 1.A.21.1.6) (Williams et al. 2016). Genetic polymorphisms of Ca2+ transport proteins and molecular chaperones in mitochondria-associated endoplasmic reticulum membranes and non-alcoholic fatty liver disease (NAFA5) have been identified. The variant genotypes of Ca2+ transport-associated genes HSPA5 (rs12009 and rs430397) and ITPR2 (rs11048570) probably contribute to the reduction of the NAFLD risk in the Chinese Han population (Tang et al. 2022). Host IP3R channels are dispensable for rotavirus Ca2+ signaling but critical for intercellular Ca2+ waves that prime uninfected cells for rapid virus spread (Perry et al. 2024). A recurrent missense variant in ITPR3 causes demyelinating Charcot-Marie-Tooth with variable severity (Beijer et al. 2025). Mfn2 regulates calcium homeostasis and suppresses PASMCs proliferation via interaction with IP3R3 in humans to mitigate pulmonary arterial hypertension (Wang et al. 2025).
  Example: IP(3)R1 of Rattus norvegicus (Q63269) [Animals]
  Substrates: calcium(2+)
  Protein: Itpr3 (Q63269) - Inositol 1,4,5-trisphosphate-gated calcium channel ITPR3 - Rattus norvegicus (Rat) - 6 TMS - Endoplasmic reticulum membrane / Multi-pass membrane protein
  PMIDs: 8388391, 11149946, 12032348
  Pfam: PF08709, PF00520, PF02815, PF08454, PF01365

1.A.3.2.6  Inositol 1,4,5-trisphosphate receptor type 1 (IP3 receptor isoform 1; ITPR1; IP3R 1; InsP3R1; Itpr1) (Type 1 inositol 1,4,5-trisphosphate receptor) (Type 1 InsP3 receptor) of 2758 aas and 6 TMSs near the C-terminus. An intronic variant in ITPR1 causes Gillespie syndrome, characterized by bilateral symmetric partial aplasia of the iris presenting as a fixed and large pupil, cerebellar hypoplasia with ataxia, congenital hypotonia, and varying levels of intellectual disability (Keehan et al. 2021). The cryoEM structure has been determined (Baker et al. 2021). Binding of the erlin1/2 complex (TC# 8.A.195) to the third intralumenal loop of IP3R1 triggers its ubiquitin-proteasomal degradation (Gao et al. 2022). IP3R channels participate in the reticular Ca2+ leak towards mitochondria (Gouriou et al. 2023). It is a critical player in cerebellar intracellular calcium signaling. Pathogenic missense variants in ITPR1 cause congenital spinocerebellar ataxia type 29 (SCA29), Gillespie syndrome (GLSP), and severe pontine/cerebellar hypoplasia (Tolonen et al. 2023). Aberrant Ca2+ signaling is a key link between human pathogenic PSEN1 (Presenilin-1 variants (PSEN1 p.A246E, p.L286V, and p.M146L)) and cell-intrinsic hyperactivity prior to deposition of abnormal Aß (Hori et al. 2024).
  Example: ITPR1 of Homo sapiens [Animals]
  Substrates: calcium(2+)
  Protein: ITPR1 (Q14643) - Inositol 1,4,5-trisphosphate-gated calcium channel ITPR1 - Homo sapiens (Human) - 6 TMS - Endoplasmic reticulum membrane / Multi-pass membrane protein
  Structures: 3jav
  PMIDs: 7945203, 7852357, 7500840, 16641997, 8648241, 12032348, 14685260, 15652484, 17081983, 16990611, 17590087, 19007248, 18691976, 18669648, 19159218, 19690332
  Pfam: PF08709, PF00520, PF02815, PF08454, PF01365

1.A.3.2.7  Contractile vacuole complex calcium release channel (CRC)II; IP3Rn (Ladenburger et al. 2006). Functions in osmoregulation by promoting expulsion of water and some ions including Ca2+. Also functions in calcium homeostasis (Ladenburger et al. 2006; Docampo et al. 2013).
  Example: IP3Rn or CRCII of Paramecium trtraurelia [Ciliates (Alveolata)]
  Substrates: calcium(2+)
  Protein: Q3SDX7 - Inositol 1,4,5,-triphosphate receptor n-2 - Paramecium tetraurelia - 4 TMS

1.A.3.2.8  Putative IP3R calcium-release channel VI-3 of 2021 aas (Docampo et al., 2013).
  Example: Calcium-release channel VI-3 of Paramecium tetraurelia [Ciliates]
  Substrates: calcium(2+)
  Protein: G7ZUA6 - Calcium-release channel VI-3 - Paramecium tetraurelia - 4 TMS

1.A.3.2.9  CRCI-1a; IP3R. Functions similarly to TC# 1.A.3.2.7 (Docampo et al. 2013). Cortical Ca2+ stores (alveolar sacs) are activated during stimulated trichocyst exocytosis, mediating store-operated Ca2+ entry (SOCE). Ca2+ release channels (CRCs) localise to alveoli and are Ryanodine receptor-like proteins (RyR-LPs) as well as inositol 1,4,5-trisphosphate receptors (IP3Rs), members of the CRC family with 6 subfamilies (Plattner 2014).
  Example: CRCI-1a of Paramecium tetraurelia [Ciliates (Alveolata)]
  Substrates: calcium(2+)
  Protein: G7ZU97 - Calcium-release channel I-1a - Paramecium tetraurelia - 6 TMS

1.A.3.2.10  Calcium release channel III, CRCIII1a of 2598 aas. Associated with recycling vesicles engaged in phagosome formation (Ladenburger and Plattner 2011).
  Example: CRCIII1a of Paramecium tetraurelia [Alveolata (Ciliates)]
  Substrates: calcium(2+)
  Protein: G7ZUA0 - Calcium-release channel III-1a - Paramecium tetraurelia - 4 TMS

1.A.3.2.11  Calcium release channel IV3b, CRCIV3b, of 3127 aas. Display structural and functional properties of ryanodine receptors (Ladenburger et al. 2009). Localized to the alveolar sacs of the cortical subplasmalemmal Ca2+-stores (Plattner et al. 2012). Involved in exocytosis in response to ryanodine receptor agonists (Docampo et al. 2013).
  Example: CRCIV3b of Paramecium tetraurelia [Alveolata (Ciliates)]
  Substrates: calcium(2+)
  Protein: G7ZUA3 - Calcium-release channel IV-3b - Paramecium tetraurelia - 6 TMS

1.A.3.2.12  Calcium release channel V-4b, CRCV4b of 2589 aas. Occurs in parasomal (alveolar) sacs (clathrin coated pits) (Docampo et al. 2013).
  Example: CRCV4b of Paramecium tetraurelia [Alveolata (Ciliates)]
  Substrates: calcium(2+)
  Protein: G7ZUA4 - Calcium-release channel V-4b - Paramecium tetraurelia - 4 TMS

1.A.3.2.13  Calcium release channel VI-2b, CRCVI2b. Localized to the contractile vacuole (Docampo et al. 2013).
  Example: CRCVI2b of Paramecium tetraurelia [Alveolata (Ciliates)]
  Substrates: calcium(2+)
  Protein: G7ZUA5 - Calcium-release channel VI-2b - Paramecium tetraurelia - 4 TMS

1.A.3.2.14  Endoplasmic reticular inositol triphosphate receptor, IP3R of 3099 aas (Docampo et al. 2013).
  Example: IP3R of Trypanosoma brucei [Euglenozoa (Protozoa)]
  Substrates: calcium(2+)
  Protein: Q57XB2 - Putative uncharacterized protein - Trypanosoma brucei brucei (strain 927/4 GUTat10.1) - 5 TMS

1.A.3.2.16  Inositol triphosphate receptor, IP3R, also called Itr-1, Dec-4 and Ife-1, of 2892 aas and 6 TMSs (Baylis and Vázquez-Manrique 2012). Receptor for inositol 1,4,5-trisphosphate, a second messenger that regulates intracellular calcium homeostasis. Binds in vitro to both 1,4,5-InsP3 and 2,4,5-InsP3 with high affinity and does not discriminate between the phosphate at the 1 or 2 position. Can also bind inositol 1,3,4,5-tetrakisphosphate (1,3,4,5-InsP4) and inositol 4,5-bisphosphate (4,5-InsP2), but with lower affinity. Acts as a timekeeper/rhythm generator via calcium signaling, affecting the defecation cycle and pharyngeal pumping (Dal Santo et al. 1999). Affects normal hermaphrodite and male fertility as a participant in intracellular signaling by acting downstream of let-23/lin-3 which regulates ovulation, spermathecal valve dilation and male mating behavior (Walker et al. 2002Gower et al. 2005). Important for early embryonic development; controls epidermal cell migration and may also regulate filopodial protrusive activity during epithelial morphogenesis (Thomas-Virnig et al. 2004; ). Component of inositol trisphosphate (IP3)-mediated downstream signaling pathways that controls amphid sensory neuronal (ASH)-mediated response to nose touch and benzaldehyde (Walker et al. 2009).
  Example: IP3 receptor of Caenorhabditis elegans
  Substrates: calcium(2+)
  Protein: itr-1 (Q9Y0A1) - Inositol 1,4,5-trisphosphate receptor itr-1 - Caenorhabditis elegans - 6 TMS - Endoplasmic reticulum membrane / Multi-pass membrane protein

1.A.3.2.17  IP3R of 3140 aas, RyR1 (Wheeler and Brownlee 2008).
  Example: IP3R of Chlamydomonas reinhardtii
  Substrates: calcium(2+)
  Protein: A8JF83 - Ryanodine-inositol 1,4,5-triphosphate receptor Ca2+ channel - Chlamydomonas reinhardtii - 6 TMS